Organism: Homo sapiens

## Subunits
Egl nine homolog 3 (EGLN3, UniProt Q9H6Z9), EC 1.14.11.29. Cellular oxygen sensor that catalyzes, under normoxic conditions, the post-translational formation of 4-hydroxyproline in hypoxia-inducible factor (HIF) alpha proteins. Hydroxylates a specific proline found in each of the oxygen-dependent degradation (ODD) domains (N-terminal, NODD, and C-terminal, CODD) of HIF1A. Also hydroxylates HIF2A. Has a preference for the CODD site for both HIF1A and HIF2A. Hydroxylation on the NODD site by EGLN3 appears to require prior hydroxylation on the CODD site. Hydroxylated HIFs are then targeted for proteasomal degradation via the von Hippel-Lindau ubiquitination complex. Under hypoxic conditions, the hydroxylation reaction is attenuated allowing HIFs to escape degradation resulting in their translocation to the nucleus, heterodimerization with HIF1B, and increased expression of hypoxy-inducible genes. EGLN3 is the most important isozyme in limiting physiological activation of HIFs (particularly HIF2A) in hypoxia. Also hydroxylates PKM in hypoxia, limiting glycolysis. Under normoxia, hydroxylates and regulates the stability of ADRB2. Regulator of cardiomyocyte and neuronal apoptosis. In cardiomyocytes, inhibits the anti-apoptotic effect of BCL2 by disrupting the BAX-BCL2 complex. In neurons, has a NGF-induced proapoptotic effect, probably through regulating CASP3 activity. Also essential for hypoxic regulation of neutrophilic inflammation. Plays a crucial role in DNA damage response (DDR) by hydroxylating TELO2, promoting its interaction with ATR which is required for activation of the ATR/CHK1/p53 pathway.
Hypoxia-inducible factor 1-alpha (HIF1A, UniProt Q16665). Functions as a master transcriptional regulator of the adaptive response to hypoxia. Under hypoxic conditions, activates the transcription of over 40 genes, including erythropoietin, glucose transporters, glycolytic enzymes, vascular endothelial growth factor, HILPDA, and other genes whose protein products increase oxygen delivery or facilitate metabolic adaptation to hypoxia. Plays an essential role in embryonic vascularization, tumor angiogenesis and pathophysiology of ischemic disease. Heterodimerizes with ARNT; heterodimer binds to core DNA sequence 5'-TACGTG-3' within the hypoxia response element (HRE) of target gene promoters (By similarity). Activation requires recruitment of transcriptional coactivators such as CREBBP and EP300. Activity is enhanced by interaction with both, NCOA1 or NCOA2. Interaction with redox regulatory protein APEX seems to activate CTAD and potentiates activation by NCOA1 and CREBBP. Involved in the axonal distribution and transport of mitochondria in neurons during hypoxia.
Protein OS-9 (OS9, UniProt Q13438). Lectin which functions in endoplasmic reticulum (ER) quality control and ER-associated degradation (ERAD). May bind terminally misfolded non-glycosylated proteins as well as improperly folded glycoproteins, retain them in the ER, and possibly transfer them to the ubiquitination machinery and promote their degradation. Possible targets include TRPV4.

Enzyme or complex: HIF1A-OS9-EGLN3 complex